Thermodynamics of the reactions of ADPglucose phosphodiesterase (EC 3.1.4), NIST TECRDB

ADPglucose(aq) + H2O(l) =-D-glucose 1-phosphate(aq) + AMP(aq)
  00ROD/BAR Method: spectophotometry and chromatography.
  - K' 110, T 298.15 K, pH 7, rating C